caffeic aldehyde:3,4-dihydroxy-trans-cinnamate 3-O-methyltransferase
KEGG reaction R06574

## Equation
Caffeic aldehyde + S-Adenosyl-L-methionine <=> Coniferyl aldehyde + S-Adenosyl-L-homocysteine

## Compounds
S-Adenosyl-L-methionine (C00019, C15H22N6O5S)
S-Adenosyl-L-homocysteine (C00021, C14H20N6O5S)
Coniferyl aldehyde (C02666, C10H10O3)
Caffeic aldehyde (C10945, C9H8O3)

## Substrate-product pairs
S-Adenosyl-L-methionine / S-Adenosyl-L-homocysteine (RC00003)
Coniferyl aldehyde / Caffeic aldehyde (RC00392)

## Pathways
Phenylpropanoid biosynthesis (map00940)
Biosynthesis of secondary metabolites (map01110)

## Enzymes
caffeate O-methyltransferase (EC 2.1.1.68)

## Orthologs
caffeic acid 3-O-methyltransferase / acetylserotonin O-methyltransferase / flavone 3'-O-methyltransferase (COMT, K13066): Arabidopsis OMT1

## Comment
caffeic acid O-methyltranseferase
